Left side:
- a 5'-end (N(2),N(2),N(7)-trimethyl 5'-triphosphoguanosine)-adenosine in mRNA: GENERIC:16786; reactive part a 5'-end (N(2),N(2),N(7)-trimethyl 5'-triphosphoguanosine)-adenosine residue (CHEBI:156475)
- H2O [water]: CHEBI:15377; formula H2O, charge 0; SMILES O
Right side:
- a 5'-end phospho-adenosine in mRNA: GENERIC:15686; reactive part a 5'-end phospho-adenosine residue (CHEBI:143978)
- N(2),N(2),N(7)-trimethyl-GDP [N2,N2,N7-trimethylguanosine diphosphate (2−)]: CHEBI:156463; formula C13H19N5O11P2, charge -2; SMILES CN(C)c1nc2c(c(=O)[nH]1)[n+](C)cn2[C@@H]1O[C@H](COP(=O)([O-])OP(=O)([O-])[O-])[C@@H](O)[C@H]1O
- 2 x H(+) [hydron]: CHEBI:15378; formula H, charge 1; SMILES [H+]
Reaction SMILES (left to right): *O[C@H]1[C@@H](O)[C@H](N2C=NC3=C2N=CN=C3N)O[C@@H]1COP(=O)([O-])OP(=O)([O-])OP(=O)([O-])OC[C@H]1O[C@@H](N2C=[N+](C)C3=C2N=C(N(C)C)NC3=O)[C@H](O)[C@@H]1O.[H]O[H]>>*O[C@H]1[C@@H](O)[C@H](N2C=NC3=C2N=CN=C3N)O[C@@H]1COP(=O)([O-])[O-].CN(C)C1=NC2=C(C(=O)N1)[N+](C)=CN2[C@@H]1O[C@H](COP(=O)([O-])OP(=O)([O-])[O-])[C@@H](O)[C@H]1O.[H+].[H+]
Status: approved, chemically balanced.

Literature: PMID:16199859

These participants make up RHEA:65368: a 5'-end (N(2),N(2),N(7)-trimethyl 5'-triphosphoguanosine)-adenosine in mRNA + H2O = a 5'-end phospho-adenosine in mRNA + N(2),N(2),N(7)-trimethyl-GDP + 2 H(+)
Specific form of: a 5'-end (N(2),N(2),N(7)-trimethyl 5'-triphosphoguanosine)-purine ribonucleoside in mRNA + H2O = a 5'-end phospho (purine-ribonucleoside) in mRNA + N(2),N(2),N(7)-trimethyl-GDP + 2 H(+) (RHEA:65360)
